Endopolyphosphatase (PPN1, YDR452W, UniProt Q04119); also called Exopolyphosphatase, Phosphate metabolism protein 5

Organism: Saccharomyces cerevisiae S288C
EC: 3.6.1.10, 3.6.1.-, 3.6.1.11
Location: Vacuole membrane; Single-pass type II membrane protein
General function: Involved in endopolyphosphatase activity
Specific function: Catalyzes the hydrolysis of inorganic polyphosphate (poly P) chains of many hundreds of phosphate residues into shorter lengths. The limited digestion products are 1 and 3 P(i) residues

Pathways
Purine metabolism (ec00230)

Metabolites
phosphate

Gene Ontology
Component: organelle; membrane-bounded organelle; intracellular membrane-bounded organelle; vacuole; cell part; membrane part; intrinsic to membrane; integral to membrane
Function: hydrolase activity; hydrolase activity, acting on acid anhydrides; hydrolase activity, acting on acid anhydrides, in phosphorus-containing anhydrides; pyrophosphatase activity; endopolyphosphatase activity; catalytic activity

References
PMID 11447286, PMID 9169867, PMID 15792812, PMID 8900207, PMID 11102525, PMID 11566881, PMID 11788821, PMID 14562095, PMID 14562106, PMID 15342119, PMID 15170373, PMID 15086787, PMID 18407956